Pathway figure: The effect of miR-15a-5p on MK GPVI signaling
Paper: miR-15a-5p regulates expression of multiple proteins in the megakaryocyte GPVI signaling pathway. I. Basak, et al. J Thromb Haemost. ;17(3):511-524. PMC6397079, F7
Automatic matches of the figure's words to Homo sapiens gene names (unchecked): CRP, SYK, FYN, PLCG2, MYLK

Caption: miR-15a-5p targets Fyn, FcRγ, Serglycin, MYLK and PKCθ, which are involved in platelet GPVI signaling. By regulating the expression of these molecules, miR-15a-5p regulates MK αIIbβ3 activation and ⍺-granule release. Red blunted and dotted arrows indicate inhibition of the targets by miR-15a-5p. Black dotted arrows indicate additional molecules involved in the signaling pathway that are not tested in this study. Black solid arrows indicate a known signaling pathway. miRs are shown targeting the proteins for simplicity of presentation.
